MNXR186547: Delta(12) acyl-lipid conjugase (11E,13E-forming)

Reaction: (6Z,9Z,12Z)-octadecatrienoyl-containing glycerolipid + 2 FERROCYTOCHROME-B5 + O2 = a (9Z,11E,13E,15Z)-octadecatetraenoyl-containing glycerolipid + 2 FERRICYTOCHROME-B5 + 2 H2O
Not balanced or not checked.
Compounds:
- (6Z,9Z,12Z)-octadecatrienoyl-containing glycerolipid (MNXM11636; chebi:90081), C18H29O*, charge 0, SMILES [*]C(=O)CCCC/C=C\C/C=C\C/C=C\CCCCC
- FERROCYTOCHROME-B5 (MNXM726613; seedM:cpd27031), C34H30FeN4O4*, charge -2, SMILES [*][Fe-2]123N4C5=CC6=C(C=C)C(C)=C(C=C7C(C)=C(CCC(=O)[O-])C(=[N+]71)[CH+]C1=C(CCC(=O)[O-])C(C)=C(C=C4C(C=C)=C5C)N12)N63
- O2 (MNXM735438; chebi:15379), O2, charge 0, SMILES O=O
- a (9Z,11E,13E,15Z)-octadecatetraenoyl-containing glycerolipid (MNXM146710; chebi:88251), C18H27O*, charge 0, SMILES [*]C(=O)CCCCCCC/C=C\C=C\C=C\C=C/CC
- FERRICYTOCHROME-B5 (MNXM726595; seedM:cpd27029), C34H30FeN4O4*, charge -1, SMILES [*][Fe-]123N4C5=CC6=C(C=C)C(C)=C(C=C7C(C)=C(CCC(=O)[O-])C(=[N+]71)[CH+]C1=C(CCC(=O)[O-])C(C)=C(C=C4C(C=C)=C5C)N12)N63
- H2O (WATER; mnx:WATER), H2O, charge 0, SMILES [H]O[H]
EC numbers: 1.14.19.33 (Delta(12) acyl-lipid conjugase (11E,13E-forming))

The same reaction in each source database:
- ModelSEED rxn45860: O2 + 2 H+ + 2 FERROCYTOCHROME-B5 + Gamma-linolenoyl-groups = 2 H2O + 2 FERRICYTOCHROME-B5 + CPD-17410
